One subsystem of Ankrah2021 - Genome scale metabolic model of Drosophila gut microbe Acetobacter tropicalis (BioModels MODEL2002040004), a genome-scale metabolic model of Acetobacter tropicalis: 1 reaction and 1 gene.

1. Glutamine synthetase, EC 6.3.1.2
   ATP + L-Glutamate + Ammonium => ADP + L-Glutamine + H+ + Phosphate  (cytoplasm)
   Genes: AtDm6_0678

Subsystem: Glutamine biosynthesis